Organism: Methylobacterium nodulans (strain LMG 21967 / CNCM I-2342 / ORS 2060)

Sub-pathway: L-glutamate 5-semialdehyde from L-glutamate
Step 2 of 2: Gamma-glutamyl phosphate reductase, gene proA (Mnod_4728), UniProt B8IEM1, EC 1.2.1.41
  L-glutamate 5-semialdehyde + phosphate + NADP(+) = L-glutamyl 5-phosphate + NADPH + H(+) [RHEA:19541]
  Location: Cytoplasm
  Evidence for the pathway: by sequence model

Pathway: L-proline biosynthesis (amino-acid biosynthesis) in Methylobacterium nodulans (strain LMG 21967 / CNCM I-2342 / ORS 2060).
